EC 4.1.2.20, 2-dehydro-3-deoxyglucarate aldolase (SABIO-RK enzyme)
Other names: 2-dehydro-3-deoxy-D-glucarate tartronate-semialdehyde-lyase (pyruvate-forming); 2-keto-3-deoxyglucarate aldolase; alpha-keto-beta-deoxy-D-glucarate aldolase; 2-dehydro-3-deoxy-D-glucarate tartronate-semialdehyde-lyase
Class: Lyases > Carbon-carbon lyases > Aldehyde-lyases

Reactions measured:
- 5-Dehydro-4-deoxy-D-glucarate <-> Pyruvate + 2-Hydroxy-3-oxopropanoate
- Pyruvate + 2-Hydroxy-3-oxopropanoate <-> 2-Dehydro-3-deoxy-D-glucarate